Ecdysterone
Callinectes sapidus, Comparative Toxicogenomics Database, MeSH D004441

Ecdysterone results in increased expression of mRNA:
- NAGLU (PMID 27376961)

Interactions in context:
- [Ecdysterone co-treated with 2,2',4,4'-tetrabromodiphenyl ether] results in increased expression of NAGLU mRNA (PMID 27376961)
